Reaction: alpha-Melanotropin + H2O = Lys-Pro-Val + Met-Glu-His-Phe-Arg-Trp-Gly + Acetyl-Ser-Tyr-Ser
Not balanced or not checked.
Compounds:
- alpha-Melanotropin (MNXM1099592; sabiorkM:2517)
- H2O (WATER; mnx:WATER), H2O, charge 0, SMILES [H]O[H]
- Lys-Pro-Val (MNXM1099786; sabiorkM:30293)
- Met-Glu-His-Phe-Arg-Trp-Gly (MNXM1099787; sabiorkM:30294)
- Acetyl-Ser-Tyr-Ser (MNXM1099788; sabiorkM:30295)

The same reaction in each source database:
- SABIO-RK: H2O + alpha-Melanotropin = Lys-Pro-Val + Met-Glu-His-Phe-Arg-Trp-Gly + Acetyl-Ser-Tyr-Ser

Names: meprin A
EC numbers: 3.4.24.18 (meprin A)
Source identifiers: SABIO-RK 14475
MetaNetX MNXR172334
